Reaction: 2,3-Diketo-5-methylthiopentyl-1-phosphate <-> 2-Hydroxy-3-keto-5-methylthiopentenyl-1-phosphate (SABIO-RK)